MYL12B (myosin, light chain 12B, regulatory)
Signalling relations curated in SPIKE. Organism: Homo sapiens.

Member of: RLC (nonmuscle) (family)